A glycan

Properties:
Mass: 504.4
Composition: (Glc)3

Name of this glycan: (Glc)3
KEGG glycan G09730

Cross-references:
CCSD
:
13362
JCGGDB:
JCGG-STR014919
